KLF5
Type: protein
Organism: Homo sapiens
Identifier: Q13887
Protein name: Krueppel-like factor 5

Curated causal relations that act on it:
1. PRKCD (Protein kinase C delta type) up-regulates the activity of KLF5 by phosphorylation at Ser153 (LRTGLYKsQRPCVTH).
  Evidence (PMID 12682370; Homo sapiens, HEC-1-B cell): Phosphorylation of Kruppel-like factor 5 (KLF5/IKLF) at the CBP interaction region enhances its transactivation function.   Inhibition of protein kinase activity by H7 or calphostin C blocked both full-length and N-terminal fragment (amino acids 1-238) KLF5 activities. Mutation at a potential protein kinase C phosphorylation site within the CBP interaction domain of KLF5 reduces its transactivation function. Furthermore, using the GST pull-down approach, we showed that phosphorylation of KLF5 enhances its interaction with CBP. The results of the present study provide a mechanism for KLF5 transactivation function.   We found that KLF5's activity was reduced to half when the serine in the potential PKC phosphorylation site was mutated to alanine (Fig. 6B, S153A) Nonetheless, the S153A mutant still retains significant transactivation activity.
2. CEBPB (CCAAT/enhancer-binding protein beta) increases the expression of KLF5 by transcriptional regulation (indirect).
  Evidence (PMID 16054042; Mus musculus): Klf5 expression is induced by c/ebpbeta and delta. KLF5, in turn, acts in concert with c/ebpbeta/delta to activate the ppargamma2 promoter.
3. CEBPD (CCAAT/enhancer-binding protein delta) increases the expression of KLF5 by transcriptional regulation (indirect).
  Evidence (PMID 16054042; Mus musculus): Klf5 expression is induced by c/ebpbeta and delta. KLF5, in turn, acts in concert with c/ebpbeta/delta to activate the ppargamma2 promoter.
4. NR3C1 (Glucocorticoid receptor) increases the expression of KLF5 by transcriptional regulation.
  Evidence (PMID 27777311; Mus musculus, preadipocyte cell line): We show that in addition, DEX-bound GR directly promotes the expression of adipogenic TFs, including C/EBPβ, Klf5, Klf9, and C/EBPα
5. WWP1 (NEDD4-like E3 ubiquitin-protein ligase WWP1) up-regulates the activity of KLF5 by ubiquitination.
  Evidence (PMID 34035464; Homo sapiens): WWP1 and Smurf2 were adopted to induce ubiquitination of endogenous KLF5 protein in cells. WWP1 or Smurf2 degrades KLF5 by ubiquitination to repress fracture healing.
6. GSK3B (Glycogen synthase kinase-3 beta) down-regulates KLF5 by phosphorylation at Ser303 (QATYFPPsPPSSEPG).
  Evidence (PMID 24398687; Homo sapiens): Stability of the klf5 is mediated by proteasomal degradation via phosphorylation by glycogen synthase kinase 3_ (gsk3_) and recognition by f-box and wd repeat domain-containing 7 (fbw7) of a phosphodegron sequence surrounding serine 303 in klf5
7. TRIM25 (E3 ubiquitin/ISG15 ligase TRIM25) destabilizes KLF5 by polyubiquitination.
  Evidence (PMID 21542805; Chlorocebus aethiops, COS-1 cell): The oestrogen-inducible E3 ligase EFP (oestrogen-responsive finger protein) was identified as a key player in oestrogen-mediated degradation of KLF5, as knockdown and overexpression of EFP increased and decreased KLF5 protein levels respectively, and the decrease continued even when protein synthesis was blocked.
8. SMURF2 (E3 ubiquitin-protein ligase SMURF2) destabilizes KLF5 by ubiquitination.
  Evidence (PMID 34035464; Homo sapiens): Consistent with these observations, another study documented that Smurf2 specifically destabilizes KLF5, that the degradation of KLF5 by Smurf2 is disrupted by the proteasome inhibitor MG132, and that Smurf2 ubiquitinates KLF5 .